Organism: Shewanella woodyi (strain ATCC 51908 / MS32)

Sub-pathway: S-methyl-5-thio-alpha-D-ribose 1-phosphate from S-methyl-5'-thioadenosine (hydrolase route)
Step 1 of 2: 5'-methylthioadenosine/S-adenosylhomocysteine nucleosidase, gene mtnN (Swoo_1217), UniProt B1KI32, EC 3.2.2.9
  S-adenosyl-L-homocysteine + H2O = S-(5-deoxy-D-ribos-5-yl)-L-homocysteine + adenine [RHEA:17805]
  S-methyl-5'-thioadenosine + H2O = 5-(methylsulfanyl)-D-ribose + adenine [RHEA:13617]
  5'-deoxyadenosine + H2O => 5-deoxy-D-ribose + adenine [RHEA:29859]
  Function: Catalyzes the irreversible cleavage of the glycosidic bond in both 5'-methylthioadenosine (MTA) and S-adenosylhomocysteine (SAH/AdoHcy) to adenine and the corresponding thioribose, 5'-methylthioribose and S-ribosylhomocysteine, respectively. Also cleaves 5'-deoxyadenosine, a toxic by-product of radical S-adenosylmethionine (SAM) enzymes, into 5-deoxyribose and adenine.
  Evidence for the pathway: by sequence model

Sub-pathway: L-methionine from S-methyl-5-thio-alpha-D-ribose 1-phosphate
Step 3 of 6: Enolase-phosphatase E1, gene mtnC (Swoo_4855), UniProt B1KPZ1, EC 3.1.3.77
  5-methylsulfanyl-2,3-dioxopentyl phosphate + H2O = 1,2-dihydroxy-5-(methylsulfanyl)pent-1-en-3-one + phosphate [RHEA:21700]
  Cofactors: Mg(2+)
  Evidence for the pathway: by sequence model
Step 4 of 6: Enolase-phosphatase E1, gene mtnC (Swoo_4855), UniProt B1KPZ1, EC 3.1.3.77
  5-methylsulfanyl-2,3-dioxopentyl phosphate + H2O = 1,2-dihydroxy-5-(methylsulfanyl)pent-1-en-3-one + phosphate [RHEA:21700]
  Cofactors: Mg(2+)
  Function: Bifunctional enzyme that catalyzes the enolization of 2,3-diketo-5-methylthiopentyl-1-phosphate (DK-MTP-1-P) into the intermediate 2-hydroxy-3-keto-5-methylthiopentenyl-1-phosphate (HK-MTPenyl-1-P), which is then dephosphorylated to form the acireductone 1,2-dihydroxy-3-keto-5-methylthiopentene (DHK-MTPene).
  Evidence for the pathway: by sequence model

Pathway: L-methionine biosynthesis via salvage pathway (amino-acid biosynthesis) in Shewanella woodyi (strain ATCC 51908 / MS32).
